Relations of Homo sapiens SLC25A6P2 in Comparative Toxicogenomics Database, through Pathway Commons

SLC25A6P2 is affected by nickel sulfate [PMID 22714537]; potassium chromate [PMID 22714537].